Pathway figure: Long Non-Coding RNAs as Functional Codes for Oral Cancer: Translational Potential, Progress and Promises
Paper: Long Non-Coding RNAs as Functional Codes for Oral Cancer: Translational Potential, Progress and Promises. Cing-Syuan Lei, et al. Int J Mol Sci. 2021 May;22(9):4903. PMC8124393, F2
Text mining of the figure suggests these Homo sapiens genes: LINC00941, LRP6, LRP5, GSK3B, CTNNB1, MALAT1, SNHG3, UCA1, MTOR, PTEN, AN

Caption: LncRNAs involved in the relevant signaling pathways implicated in oral cancer progression. (a) Wnt/β-catenin signaling. LncRNAs, such as AC007271.3, MALAT1, PLAC2, SNHG3, TUG1, and UCA1, could activate Wnt/β-catenin signaling mainly through inducing β-catenin accumulation. The increased β-catenin would further translocate into the nucleus and bind to LEF/TCF transcription factors to activate the downstream effectors, promoting the malignant behavior of oral cancer cells. In addition, lncRNA LINC00941 could induce the expression of Caprin-2, which further promotes the phosphorylation of the Wnt co-receptor LRP6, and thereby activating Wnt/β-catenin signaling. (b) PI3K/AKT/mTOR signaling. Several lncRNAs are able to target the different components of the PI3K/AKT/mTOR pathway to affect oral cancer progression. Overexpression of lncRNA MALAT1 could increase the phosphorylation of PI3K to induce PI3K/AKT/mTOR signaling, thereby promoting the EMT and cisplatin resistance of OSCC. Another lncRNA GAS5 could suppress the malignant behavior of OSCC by serving as ceRNA to sequester miR-21 and thereby reverting the miR-21-mediated repression of PTEN, a negative regulator of PI3K signaling. In addition, lncRNA CASC9 could enhance cell proliferation by inhibiting autophage-mediated cell apoptosis via inducing AKT phosphorylation and the subsequent activation of the AKT/mTOR pathway in OSCC.
